Relations of Homo sapiens SNRNP70 in Comparative Toxicogenomics Database, through Pathway Commons
This database curates links between chemicals and genes. Its gene-to-gene pairs are inferred by rule, often only because both genes are linked to the same chemical, so the cited papers may not show a direct effect.

SNRNP70 has its state changed by AQP7 [PMID 11972053, 32406909]; AQP9 [PMID 11972053, 19341753, 32406909]; AS3MT [PMID 28537708, 32406909]; CTSL [PMID 23968587, 32406909]; GSTO1 [PMID 16930657, 32406909]; OGA; PNP [PMID 12928150, 19248796, 32406909]; SLCO1B1 [PMID 16479312, 32406909].
SNRNP70 is affected by 2,4-dibromophenyl 2,4,6-tribromophenyl ether [PMID 31675489]; 3,3',5,5'-tetrabromobisphenol A [PMID 31675489]; 5-aza-2'-deoxycytidine [PMID 17908484]; FR900359 [PMID 37730182]; N(alpha)-methyl-L-tryptophan [PMID 31054353]; N-methyl-4-phenylpyridinium [PMID 24806433]; Resveratrol [PMID 23557933]; acrylamide [PMID 32763439]; arsenite(3-) [PMID 32406909]; atrazine [PMID 22378314]; bathocuproine disulfonic acid [PMID 15477007]; bis(2-chloroethyl) sulfide [PMID 19845377]; bisphenol A [PMID 29275510, 30816183, 31675489, 32156529, 33221593, 35192832]; bisphenol F [PMID 34186270]; carbamazepine [PMID 25979313]; cisplatin [PMID 27392435]; decabromodiphenyl ether [PMID 31675489]; enzyme inhibitor [PMID 23301498]; hydralazine [PMID 17183730]; ivermectin [PMID 32959892]; menadione [PMID 20044591]; nickel atom [PMID 25583101]; ozone [PMID 35430440]; pyrrolidine dithiocarbamate [PMID 15477007]; ribonucleotide.
SNRNP70 is affected by sodium arsenite [PMID 28595984]; tunicamycin [PMID 29453283]; valproic acid [PMID 17183730, 25979313]; zinc sulfate [PMID 10455152].
SNRNP70 is in a complex with G3BP1.